SynGO synapse annotation of Npy
GO-CAM causal activity model. Organism: Rattus norvegicus.
Rationale: Fig. 1. NPY inhibits 4AP- and KCl-evoked glutamate release from rat cerebrocortical synaptosomes Fig. 2. NPY-mediated inhibition of 4AP-evoked glutamate release is mimicked by the selective NPY Y1 receptor agonist and is blocked by the selective NPY Y1 receptor antagonist. Fig. 4. Release inhibition by NPY is due to a reduction in the depolarization-evoked rise in [Ca2+]C. Fig. 5. NPY does not alter the synaptosomal membrane potential.. Experimental description: - "Synaptosomes were purified as described previously (Sihra, 1997). Briefly, the cerebral cortex from 2-month-old male Sprague-Dawley rats"
Gene products: Npy

Annotated activities:
1. activity of Npy [cell fractionation, pharmacological assay, radioisotope assay: PMID 16026936]
   part of: regulation of presynaptic cytosolic calcium ion concentration (occurs in cerebral cortex) [PMID 16026936]